Organism: Homo sapiens

Regulation collected from pathway and interaction resources:
BTG2 (Protein BTG2) activates [this gene product] [BioGRID, HINT, HPRD, Lit-BM-17, SPIKE, Wang; PMID 16782888, 11856371, 8663146, 16713569]
BTG1 (Protein BTG1) activates [this gene product] [HINT, HPRD, Wang; PMID 11856371, 14734530, 8663146]
CSNK1A1 (Casein kinase I isoform alpha) activates [this gene product] [SIGNOR; PMID 28943242]
RALY (RNA-binding protein Raly) activates [this gene product] [SIGNOR; PMID 30354839]
Signalling regulators without a cited paper, each activates [this gene product]: AKT1 [Wang]
Signalling regulators without a cited paper, each acts on [this gene product]: ATM [SPIKE]
PIAS1 (E3 SUMO-protein ligase PIAS1) represses transcription of [this gene product] [TRRUST; PMID 19136629]
hsa-let-7i* targets the mRNA of [this gene product] [miRTarBase; PMID 33239422]
hsa-miR-15a-3p targets the mRNA of [this gene product] [miRTarBase; PMID 31777917]
hsa-miR-493-3p targets the mRNA of [this gene product] [miRTarBase; PMID 32420808]
Binding partners, no direction known: AR [Cui2007, HPRD, NetPath, SPIKE, Wang; PMID 11050077]; ARPC3 [HPRD, SPIKE; PMID 16169070, 16713569]; CHTOP [HINT, IntAct; PMID 19858291, 25284789, 33961781]; CIRBP [HINT, HPRD, SPIKE; PMID 11850402, 16879614, 33961781, 16713569]; COIL [HPRD, SPIKE; PMID 16713569]; DHX9 [HINT, HPRD, SPIKE; PMID 15084609, 35271311, 11850402, 16713569]; EWSR1 [HINT, Lit-BM-17; PMID 16879614, 18320585, 23455924]; FBL [HINT, HPRD, SPIKE; PMID 16157300, 17925405, 29568061, 14583623, 16713569]; H4C6 [BioGRID, HINT, HPRD, IntAct; PMID 11387442, 15911693, 12704081, 17043108, 17264152, 17426288, 21085121, 22498736, 24726341, 34728620, 15345777]; HABP4 [HINT, HPRD, Lit-BM-17, SPIKE; PMID 16879614, 16169070, 16713569]; HNRNPR [HINT, HPRD, IntAct, Lit-BM-17, SPIKE; PMID 12183049, 16169070, 25416956, 31515488, 16713569]; HNRNPU [HINT, HPRD, SPIKE; PMID 11850402, 33961781, 35271311, 16713569]; IDH3B [HPRD, SPIKE; PMID 16169070, 17145710]; IFNAR1 [HPRD, InnateDB, Lit-BM-17, SPIKE; PMID 9029147, 16713569]; IGSF21 [HPRD, SPIKE; PMID 16169070, 17145710]; ILF3 [HINT, HPRD, IntAct, Lit-BM-17, SPIKE; PMID 10749851, 11850402, 16879614, 35271311, 17145710]; KHDRBS3 [HPRD, SPIKE; PMID 12529443, 16713569]; LRIF1 [HPRD, SPIKE; PMID 16169070]; MED31 [HPRD, SPIKE; PMID 16169070, 17145710]; NCOA1 [HPRD, SPIKE; PMID 11050077, 16713569]; NCOA2 [HPRD, SPIKE; PMID 11050077, 16713569]; NCOA3 [HPRD, SPIKE; PMID 11050077, 16713569]; NOL4 [HPRD, SPIKE; PMID 16169070, 17145710]; [this gene product] [BioGRID, HINT, HPRD, HuRI, IntAct, Lit-BM-17; PMID 12737817, 11152681, 16879614, 17426288, 17925405, 31257072, 16189514, 16169070, 23455924, 25416956]; PRMT8 [HINT, HPRD, HuRI, IntAct, Lit-BM-17; PMID 33961781, 16051612, 23455924, 32296183, 26186194]; QKI [HPRD, SPIKE; PMID 12529443, 16713569]; S100A8 [HPRD, SPIKE; PMID 16169070, 16713569]; SYNCRIP [HINT, HuRI, IntAct, Lit-BM-17; PMID 12183049, 16879614, 23455924, 32296183]; TP53 [HPRD, SPIKE, Wang; PMID 15186775, 16713569]; TRAF6 [InnateDB, SPIKE; PMID 26221041, 17145710, 17353931]
Binding partners, no direction known: WDR33 [HPRD, SPIKE; PMID 16169070, 16713569]; YLPM1 [HPRD, SPIKE; PMID 16169070, 17145710]

Intercellular roles and location: intracellular, receptor
NetPath pathways: Androgen receptor (AR)
SignaLink pathways: TGF

Target: PRMT1
Identifier: Q99873
Protein name: Protein arginine N-methyltransferase 1